ykkC-yxkD regulon
Mycobacterium vanbaalenii PYR-1, RegPrecise 3

Biological process: Multidrug resistance
Regulator family: RF00442
Regulog: ykkC-yxkD - Mycobacteriaceae
Regulator type: RNA regulatory element
Size: 1 genes in 1 operons
Method: comparative genomics reconstruction; positions are relative to the first gene's start codon

Regulated operons:
Operon COG4402
  Element: TGGGGCGCGCCTAGG... at -132 (score 63.6)
  COG4402 (Mvan_0815): Putative sodium-solute symporter
